Novel strategies for the treatment of acetaminophen hepatotoxicity
Novel strategies for the treatment of acetaminophen hepatotoxicity. Jephte Y. Akakpo, et al. Expert Opin Drug Metab Toxicol. ;16(11):1039-1050. PMC7606761, F1

Therapeutics can target various steps in the APAP pathophysiology: APAP hepatotoxicity is initiated by formation of the reactive metabolite NAPQI by cytochrome P450 mediated activation in microsomes. Elevated NAPQI depletes hepatic glutathione stores and forms mitochondrial protein adducts resulting in enhanced superoxide release into the cytosol. This activates the MAP kinase JNK, which translocates to mitochondria and amplifies the mitochondrial oxidative and nitrosative stress. This ultimately activates the mitochondrial permeability transition (MPT) resulting in release of endonuclease G (EndoG) and apoptosis inducing factor (AIF) into the cytosol and their translocation to the nucleus. The resulting nuclear DNA fragmentation induces hepatocyte necrosis and release of damage associated molecular patterns (DAMPS). This initiates a reparative innate immune response by activating resident Kupffer cells, which release cytokines and chemokines to attract circulating neutrophils into the necrotic foci to remove dead cells and activate regeneration. Additional mechanisms of recovery include activation of the Nrf2 pathway resulting in its disengagement from its cytosolic partner Keap 1 followed by nuclear translocation and induction of genes such as those involved in replenishing hepatic GSH content. Stressed cells could also activate mitochondrial biogenesis to compensate for lost mitochondrial function and attempt to recover from the liver injury. Interventions can target various steps of this pathway, with 4-methylpyrazole inhibiting both cytochrome P450 mediated NAPQI formation as well as downstream JNK activation. Calmangafodipir is thought to function as a SOD mimetic to prevent mitochondrial oxidant stress, while activators of the A2B receptors enhance the innate immune response to accelerate recovery. Enhancement of mitochondrial biogenesis by treatments such as SRT1720 also facilitate this process of recovery after APAP-induced acute liver injury. This figure includes templates from Servier Medical Art, which is licensed under a Creative Commons Attribution 3.0 generic license; https://smart.servier.com.
